Increase, Oxidative Stress / Activation, PMK-1 P38 MAPK leads to Increase, Reactive oxygen species
Key event relationship 3512, AOP-Wiki
Upstream event: Increase, Oxidative Stress / Activation, PMK-1 P38 MAPK
Downstream event: Increase, Reactive oxygen species

Part of:
- NADPH oxidase and P38 MAPK activation leading to reproductive failure in Caenorhabditis elegans (AOP 207)